Organism: Homo sapiens

Complexes listed under this subunit:
SMN complex (GEMIN6,7, UNRIP), SMN-independent intermediate: GEMIN6, GEMIN7, [this subunit] [CORUM, Compleat; PMID 17640873]

Subunit: STRAP